Pathway: L-methionine biosynthesis via de novo pathway
Organism: Haloferax gibbonsii (strain ATCC 33959 / DSM 4427 / JCM 8863 / NBRC 102184 / NCIMB 2188 / Ma 2.38)

Class: Amino-acid biosynthesis

Sub-pathway: O-acetyl-L-homoserine from L-homoserine
Step 1 of 1: Homoserine O-acetyltransferase, gene metXA, UniProt M0HG00, EC 2.3.1.31
  L-homoserine + acetyl-CoA = O-acetyl-L-homoserine + CoA [RHEA:13701] PMID:28581482
  Location: Cytoplasm
  Evidence for the pathway: by sequence model
